A biochemical reaction

## Equation
p-Coumaroyl-CoA + 2-Oxoglutarate + Oxygen <=> 2,4-Dihydroxycinnamoyl-CoA + Succinate + CO2

## Compounds
* Oxygen (C00007, O2)
* CO2 (C00011, CO2)
* 2-Oxoglutarate (C00026, C5H6O5)
* Succinate (C00042, C4H6O4)
* p-Coumaroyl-CoA (C00223, C30H42N7O18P3S)
* 2,4-Dihydroxycinnamoyl-CoA (C22070, C30H42N7O19P3S)

## Substrate-product pairs
* p-Coumaroyl-CoA / 2,4-Dihydroxycinnamoyl-CoA (RC00046)

## Pathways
* Biosynthesis of various plant secondary metabolites (map00999)
* Biosynthesis of secondary metabolites (map01110)

The reaction described above: (2E)-3-(4-hydroxyphenyl)prop-2-enoyl-CoA,2-oxoglutarate:oxygen oxidoreductase (2-hydroxylating)
KEGG reaction R12306

## Enzymes
* trans-4-coumaroyl-CoA 2-hydroxylase (EC 1.14.11.62)

## Orthologs
* feruloyl-CoA 6-hydroxylase / trans-4-coumaroyl-CoA 2-hydroxylase (DIOX4, IB2, K23378)
